A compound

## Properties
* Formula: C3H4O6S
* Exact mass: 167.9729
* Mol weight: 168.13

## Reactions
* L-Cysteate + 2-Oxoglutarate <=> this compound + L-Glutamate (R02433, EC 2.6.1.1)
* (S)-3-Sulfolactate + NAD+ <=> this compound + NADH + H+ (R05693, EC 1.1.1.310)
* (S)-3-Sulfolactate + NADP+ <=> this compound + NADPH + H+ (R05694)
* this compound <=> Sulfoacetaldehyde + CO2 (R05774, EC 4.1.1.79)
* (2R)-3-Sulfolactate + NAD+ <=> this compound + NADH + H+ (R07136, EC 1.1.1.337, 1.1.1.37)
* (2R)-3-Sulfolactate + NADP+ <=> this compound + NADPH + H+ (R07137, EC 1.1.1.338)
* this compound + NADH + H+ <=> 3-Sulfolactate + NAD+ (R08590)

## Pathways
* Cysteine and methionine metabolism (map00270)
* Sulfoquinovose metabolism (map00566)
* Methane metabolism (map00680)
* Metabolic pathways (map01100)
* Microbial metabolism in diverse environments (map01120)
* Biosynthesis of cofactors (map01240)

## Modules
* Coenzyme M biosynthesis (M00358)

This compound is 3-Sulfopyruvate.
KEGG compound C05528
Also called: 3-Sulfopyruvic acid

## Cross-references
* PubChem: 7871
* KNApSAcK: C00000764
* PDB-CCD: SPV[PDBj]
* NIKKAJI: J1.837.369F
